C1D
Organism: Homo sapiens
Identifier: Q13901
Protein name: Nuclear nucleic acid-binding protein C1D

Regulation collected from pathway and interaction resources:
PRKDC (DNA-dependent protein kinase catalytic subunit) acts on C1D [HPRD, Lit-BM-17, PhosphoPoint; PMID 9679063]
Binding partners, no direction known: EXOSC10 [HINT, IntAct; PMID 17412707, 33961781]; SH3GLB1 [HuRI, IntAct; PMID 32296183, 32814053]; TSNAX [HPRD, Lit-BM-17; PMID 11801738]

Intercellular roles and location: intracellular